PLAG1
Organism: Homo sapiens
Source: CancerGeneCensus, translocation partner

Members (5):
1. CHCHD7, COL3A1, CTNNB1, LIFR, TCEA1